Uptake of carbon sources

Organism: Bacillus subtilis 168
Source: SubtiWiki functional category

Genes and their functions:
- araN (BSU_28750): uptake of α-1,5-arabinooligosaccharides
   product: α-1,5-arabinooligosaccharide ABC transporter (sugar-binding protein)
   localization: cell membrane (via araP-araQ) [PMID 10092453]
- araP (BSU_28740): uptake of -1,5-arabinooligosaccharides
   product: -1,5-arabinooligosaccharide ABC transporter (integral membrane protein)
   localization: cell membrane [PMID 10092453]
- araQ (BSU_28730): uptake of -1,5-arabinooligosaccharides
   product: -1,5-arabinooligosaccharide ABC transporter (integral membrane protein)
   localization: cell membrane [PMID 10092453]
- frlM (BSU_32580): uptake of sugar amines
   product: fructosevaline ABC transporter (permease)
   localization: cell membrane [PMID 10092453]
- frlN (BSU_32590): uptake of sugar amines
   product: fructosevaline ABC transporter (permease)
   localization: cell membrane [PMID 10092453]
- frlO (BSU_32600): uptake of sugar amines
   product: fructosevaline ABC transporter (binding protein)
   reaction: binding of fructosevaline [PMID 41165420]
   localization: membrane associated (via frlM-frlN) [PMID 10092453, 18763711]
- frlP (BSU_32550): uptake of sugar amines
   product: fructosevaline ABC transporter (ATP-binding protein)
   reaction: ATP hydrolysis [PMID 41165420]
   modification: phosphorylated on Ser-3 [PMID 20509597]
   localization: membrane associated (via frlM-frlN) [PMID 10092453, 18763711]
- ganP (BSU_34150): uptake of galactotriose
   product: galactotriose ABC transporter (permease)
   localization: cell membrane [PMID 10092453]
- ganS (BSU_34160): uptake of galactotriose
   product: galactotriose ABC transporter, binding protein
   localization: cell membrane (via ganP-ganQ) [PMID 10092453]
- mdxE (BSU_34610): maltodextrin utilization
   product: maltodextrin ABC transporter, binding protein
   localization: cell membrane (according to UniProt)
- mdxF (BSU_34600): maltodextrin utilization
   product: maltodextrin ABC transporter, permease
   localization: cell membrane (according to UniProt)
- mdxG (BSU_34590): maltodextrin utilization
   product: maltodextrin ABC transporter, permease
   localization: cell membrane (according to UniProt)
- melC (BSU_30290): uptake of melibiose and raffinose
   product: sugar ABC transporter
   localization: cell membrane [PMID 10092453]
- melD (BSU_30280): uptake of melibiose and raffinose
   product: ABC transporter (permease)
   localization: cell membrane [PMID 10092453]
- melE (BSU_30270): uptake of melibiose and raffinose
   product: ABC transporter (binding protein)
   reaction: binding of melibiose and raffinose [PMID 31138628]
   localization: extracellular (signal peptide), associated to the cell membrane (via melC-melD) [PMID 18957862, 10092453]
- msmX (BSU_38810): uptake of maltodextrin, melibiose (probably), and galactooligosaccharides
   product: multiple sugar ABC transporter (ATP-binding protein)
- nupN (BSU_31540): uptake of guanosine
   product: lipoprotein, part of guanosine transporter
   localization: cell membrane (according to UniProt),  membrane associated [PMID 18763711]
- nupO (BSU_31550): uptake of guanosine
   product: ABC transporter for guanosine
   localization: associated to the membrane (via nupP-nupQ) [PMID 10092453]
- nupP (BSU_31560): uptake of guanosine
   product: ABC transporter for guanosine
   localization: cell membrane [PMID 10092453]
- nupQ (BSU_31570): uptake of guanosine
   product: ABC transporter for guanosine
   localization: cell membrane [PMID 10092453]
- rbsA (BSU_35940): ribose uptake
   product: ribose ABC transporter (ATP-binding protein)
   EC: 3.6.3.17
   reaction: ATP + D-ribose + H2O => ADP + D-ribose + H+ + phosphate (according to UniProt)
   localization: attached to the cell membrane (via rbsC-rbsD) [PMID 10092453]
- rbsB (BSU_35960): ribose uptake
   product: ribose ABC transporter (binding protein)
   localization: extracellular (signal peptide), lipid modification as retention signal [PMID 18957862]; attached to the cell membrane (via rbsC-rbsD) [PMID 10092453]
- rbsC (BSU_35950): ribose uptake
   product: ribose ABC transporter (permease)
   localization: cell membrane [PMID 10092453]
- rbsD (BSU_35930): ribose uptake
   product: ribose ABC transporter (membrane protein)
   reaction: β-D-ribopyranose => β-D-ribofuranose (according to UniProt)
   localization: cell membrane [PMID 10092453]
- rhiF (BSU_06980): uptake of rhamnose oligosaccharides
   product: rhamnose oligosaccharide ABC transporter
   localization: cell membrane [PMID 10092453]
- rhiG (BSU_06990): uptake of rhamnose oligosaccharides
   product: rhamnose oligosaccharide ABC transporter
   localization: cell membrane [PMID 10092453]
- rhiL (BSU_06970): uptake of rhamnose oligosaccharides
   product: rhamnose oligosaccharide ABC transporter
   localization: associated to the membrane (via rhiF-rhiG) [PMID 10092453]
- ytcP (BSU_30170): uptake of polygalacturonan and rhamnogalacturonan
   product: polygalacturonan and rhamnogalacturonan ABC transporter (permease)
   localization: cell membrane [PMID 10092453]
- ytcQ (BSU_30160): uptake of polygalacturonan and rhamnogalacturonan
   product: polygalacturonan and rhamnogalacturonan ABC transporter (solute-binding lipoprotein)
   localization: associated to the membrane (via ytcP-yteP) [PMID 10092453]
- yteP (BSU_30135): uptake of polygalacturonan and rhamnogalacturonan
   product: polygalacturonan and rhamnogalacturonan ABC transporter (permease)
   localization: cell membrane [PMID 10092453]

Parent categories: Cellular processes > Transporters > ABC transporters > Importers
